MNXR96149: Asn-X-Ser/Thr transport (from ER to lysosome)

Reaction: Protein asparagine (MNXM145923) [side 1] = Protein asparagine (MNXM145923) [side 2]
Mass and charge balanced. Transport between compartments.
Compounds:
- Protein asparagine (MNXM145923; keggC:C03021), C5H7N3O3*2, charge 0, SMILES [*]NC(=O)[C@H](CC(N)=O)NC([*])=O

The same reaction in each source database:
- BiGG Asn_X_Ser_Thrtr (Asn-X-Ser/Thr transport (from ER to lysosome)): Asn  X  Ser FSLASH Thr l [lysosome] = Asn  X  Ser FSLASH Thr l [endoplasmic reticulum]
- BiGG DM_Asn_X_Ser_Thr_l (DM Asn X Ser FSLASH Thr LPAREN ly RPAREN): Asn  X  Ser FSLASH Thr l [model boundary] = Asn  X  Ser FSLASH Thr l [lysosome]
- BiGG SK_Asn_X_Ser_Thr_c (Sink Asn-X-Ser Thr): Asn  X  Ser FSLASH Thr l [model boundary] = Asn  X  Ser FSLASH Thr l [cytosol]
- BiGG SK_Asn_X_Ser_Thr_r (Sink Asn X Ser/Thr): Asn  X  Ser FSLASH Thr l [model boundary] = Asn  X  Ser FSLASH Thr l [endoplasmic reticulum]
